Fosamprenavir Drug Metabolism Action Pathway (SMP0143701)

Organism: Homo sapiens
Category: Metabolite Pathway / Drug Action

Compounds and other labels in the diagram
Fosamprenavir